ORC6 (origin recognition complex, subunit 6)
Signalling relations curated in SPIKE. Organism: Homo sapiens.

Member of: ORC:origin (complex); ORC (complex)
Upstream: ATM regulates (effect not stated) ORC6 by phosphorylation [Matsuoka 2007, PMID 17525332]
Interacts with: MCM4 (Y2H) [PMID 15232106, 17145710]; MCM2 (Y2H) [PMID 15232106, 17145710]; CDC7 (Y2H) [PMID 15232106, 17145710]; MCM7 (Y2H) [PMID 15232106, 17145710]; MCM6 (Y2H) [PMID 17145710]; CDC6 (Y2H) [PMID 15232106, 17145710]; ORC4 (Y2H) [PMID 15232106, 17145710]; ORC3 (Y2H) [PMID 15232106, 17145710]